MNXR204364: reaction in the MetaNetX namespace

Reaction: (5Z,8Z,11Z,14Z)-eicosatetraenoyl-CoA (MNXM1104493) + (S)-carnitine (MNXM1105736) = arachidonoyl-L-carnitine (MNXM42492) + CoA (MNXM727276)
Mass and charge balanced.
Compounds:
- (5Z,8Z,11Z,14Z)-eicosatetraenoyl-CoA (MNXM1104493; chebi:57368), C41H62N7O17P3S, charge -4, SMILES CCCCC/C=C\C/C=C\C/C=C\C/C=C\CCCC(=O)SCCNC(=O)CCNC(=O)[C@H](O)C(C)(C)COP(=O)([O-])OP(=O)([O-])OC[C@H]1O[C@@H](N2C=NC3=C2N=CN=C3N)[C@H](O)[C@@H]1OP(=O)([O-])[O-]
- (S)-carnitine (MNXM1105736; chebi:11060), C7H15NO3, charge 0, SMILES C[N+](C)(C)C[C@@H](O)CC(=O)[O-]
- arachidonoyl-L-carnitine (MNXM42492; chebi:189711), C27H45NO4, charge 0, SMILES CCCCC/C=C\C/C=C\C/C=C\C/C=C\CCCC(=O)O[C@H](CC(=O)[O-])C[N+](C)(C)C
- CoA (MNXM727276; chebi:57287), C21H32N7O16P3S, charge -4, SMILES CC(C)(COP(=O)([O-])OP(=O)([O-])OC[C@H]1O[C@@H](N2C=NC3=C2N=CN=C3N)[C@H](O)[C@@H]1OP(=O)([O-])[O-])[C@@H](O)C(=O)NCCC(=O)NCCS

The same reaction in each source database:
- VMH C204CPT1: L-Carnitine + arachidonoyl-CoA(4-) => Coenzyme A + C20:4 carnitine
- VMH C204CPT2: Coenzyme A + C20:4 carnitine => L-Carnitine + arachidonoyl-CoA(4-)
- VMH r0441: L-Carnitine + arachidonoyl-CoA(4-) => Coenzyme A + C20:4 carnitine
- VMH r0443: arachidonoyl-CoA(4-) + L-Carnitine => Coenzyme A + C20:4 carnitine
